MNXR131988: peptide deformylase

Reaction: 2-[[2-[[2-amino-4-(methylthio)-1-oxobutyl]amino]-4-methyl-1-oxopentyl]amino]-3-phenylpropanoic acid (MNXM168319) + formate (MNXM39) = N(alpha)-formyl-L-methionyl-L-leucyl-L-phenylalanine (MNXM19700) + H2O (WATER)
Mass and charge balanced.
EC numbers: 3.5.1.88 (peptide deformylase)

The same reaction in each source database:
- SABIO-RK 13372: H2O + N-Formyl-Met-Leu-Phe = Formate + Met-Leu-Phe
